M65
Type: peptide

Targets:
PAC1 receptor [ADCYAP1R1] (antagonist; pIC50 6.8; human; PMID 16930633)
PAC1 receptor [ADCYAP1R1] (antagonist; pIC50 6.6; human; PMID 16930633)